1,4-dihydroxy-2-naphthoate biosynthesis in Synechococcus sp. (strain CC9605)

Class: Quinol/quinone metabolism

Sub-pathway: 1,4-dihydroxy-2-naphthoate from chorismate
Step 2 of 7: 2-succinyl-5-enolpyruvyl-6-hydroxy-3-cyclohexene-1-carboxylate synthase, gene menD (Syncc9605_1122), UniProt Q3AKK3, EC 2.2.1.9
  isochorismate + 2-oxoglutarate + H(+) = 5-enolpyruvoyl-6-hydroxy-2-succinyl-cyclohex-3-ene-1-carboxylate + CO2 [RHEA:25593]
  Cofactors: Mg(2+), Mn(2+), thiamine diphosphate
  Function: Catalyzes the thiamine diphosphate-dependent decarboxylation of 2-oxoglutarate and the subsequent addition of the resulting succinic semialdehyde-thiamine pyrophosphate anion to isochorismate to yield 2-succinyl-5-enolpyruvyl-6-hydroxy-3-cyclohexene-1-carboxylate (SEPHCHC).
  Evidence for the pathway: by sequence model
Step 7 of 7: 1,4-dihydroxy-2-naphthoyl-CoA hydrolase, gene Syncc9605_2435, UniProt Q3AGW5, EC 3.1.2.28
  1,4-dihydroxy-2-naphthoyl-CoA + H2O = 1,4-dihydroxy-2-naphthoate + CoA + H(+) [RHEA:26309]
  Evidence for the pathway: by sequence model
